A drug

## Properties
Formula: C13H14N2O2
Exact mass: 230.1055
Mol weight: 230.26

## Efficacy
Sedative-hypnotic (veterinary)

Name of this drug: Metomidate (INN)
KEGG drug D08210

## Comment
Chemical structure group: DG01821

## Cross-references
CAS: 5377-20-8
PubChem: 96024898
ChEBI: 188672
LigandBox: D08210
J-GLOBAL: J7.978B
